Pathway figure: Insulin effects on the lung
Paper: Diabetic lung disease: fact or fiction?. Saeed Kolahian, et al. Rev Endocr Metab Disord. 2019;20(3):303-319. PMC7102037, F3
Automatic matches of the figure's words to Homo sapiens gene names (unchecked): PIK3CA, PIK3CG, PIK3R3, PIK3R4, PIK3CB, PIK3CD, PIK3R5, PIK3R6, SFTPA1, SFTPD, MAPK14, MAPK3, MAPK8, MAPK11, MAPK13, MAPK12, MAPK1, MAPK9, MAPK10, MAK, GRK1, SMPD1, MMRN1

Caption: Schematic representation of insulin effects on the lung. Insulin inhibits surfactant protein A (SP-A) and surfactant protein D (SP-D) production via a phosphoinositide-–kinases (PI3K) pathway. Insulin inhibits the proliferation of T helper cell type 1 (Th1) and shifts T cells towards a T helper cell type 2 (Th2)-type response. Insulin promotes mast cell survival, degranulation and histamine release via a PI3K pathway and activates pulmonary inflammatory macrophages. Insulin proliferates and contracts airway smooth muscle cells (ASMs) via mitogen-activated protein kinase (MAPK), Rho kinase and PI3K pathways. Insulin increases the deposition of extracellular matrix (ECM) in the lung and promotes epithelial-mesenchymal transition (EMT) and fibrosis via the PI3K/protein kinase B β-catenin pathway
